Organism: Mus musculus
Source: miRTarBase
Content: experimentally tested microRNA to target interactions; genes are those of the organism named

Weak evidence from HITS-CLIP, PMID 21258322 (2):
Eif5a, Gpr157

Weak evidence from HITS-CLIP, PMID 23142080 (2):
- Fam78b (family with sequence similarity 78, member B)
- St6gal1 (beta galactoside alpha 2,6 sialyltransferase 1)

Weak evidence from HITS-CLIP, PMID 25083871 (3):
Foxk2, Foxl2, Dcbld2

microRNA: mmu-miR-465c-3p
